rbfox2 (ZFIN:ZDB-GENE-040426-2464)
Organism: Danio rerio
Type: Gene Ontology causal activity model

Annotated activities:
- rbfox2 acts causally upstream of or within regulation of RNA splicing [genetic interaction: PMID 21925157]
- rbfox2 acts causally upstream of or within cardiac muscle cell development [genetic interaction: PMID 21925157]
- rbfox2 acts causally upstream of or within skeletal muscle fiber development [genetic interaction: PMID 21925157]